Organism: Mycolicibacterium smegmatis (strain ATCC 700084 / mc(2)155) (Mycobacterium smegmatis)

Sub-pathway: heme O from protoheme
Step 1 of 1: Protoheme IX farnesyltransferase, gene ctaB (MSMEG_3105), UniProt A0QWY2, EC 2.5.1.141
  heme b + (2E,6E)-farnesyl diphosphate + H2O = Fe(II)-heme o + diphosphate [RHEA:28070]
  Location: Cell membrane; Multi-pass membrane protein
  Function: Converts heme B (protoheme IX) to heme O by substitution of the vinyl group on carbon 2 of heme B porphyrin ring with a hydroxyethyl farnesyl side group.
  Evidence for the pathway: by sequence model

Pathway: heme O biosynthesis (porphyrin-containing compound metabolism) in Mycolicibacterium smegmatis (strain ATCC 700084 / mc(2)155) (Mycobacterium smegmatis).
